Automatic matches of the figure's words to Homo sapiens gene names (unchecked): IRF6, LBP, EHHADH, RPSA, CD14, NDUFA2, PTK2B, HSPG2, PLCE1, PLCZ1, PLCB1, PLCB2, PLCB3, PLCB4, PLCD1, PLCD3, PLCD4, PLCG1, PLCG2, PRRT2, PRKCA, PRKCB, PRKCD, PRKCE, PRKCG, PRKCH, PRKCI, PRKCQ, PRKCZ, PRKD3

Caption: Proposed model for Ca2+signaling in response to P. haemolytica-derived Lkt and LPS in BAMs. The LPS-LBP complex interacts with CD14, resulting in the release of intracellular Ca2+ from the endoplasmic reticulum. This pathway does not involve activation of pertussis toxin-sensitive G proteins but requires activation of protein tyrosine kinase (PTK), since it is inhibited by herbimycin A. Modulation of LPS-induced [Ca2+]i elevation in BAMs by PLC inhibition suggests the involvement of IP3-induced Ca2+ release from the endoplasmic reticulum. Lkt elevates [Ca2+]i through G-protein-coupled activation of Ca2+ influx via L-type channels. This G protein is coupled to PLA2 and PLC. Arachidonic acid (AA) derived from PLA2 activation gates the Ca2+ channels. PLC activation by Lkt may result in AA formation through the conversion of DAG by DAG lipase and/or by regulation of phospholipase activity by PKC, which is activated by DAG.
Paper: Pasteurella haemolytica A1-Derived Leukotoxin and Endotoxin Induce Intracellular Calcium Elevation in Bovine Alveolar Macrophages by Different Signaling Pathways. S. L. Hsuan, et al. Infect Immun. 1998 Jun;66(6):2836-2844. PMC108279, F8
Pathway figure: Proposed model for Ca2+signaling in response to P
